Organism: Mus musculus

Ligands in cell-cell communication lists:
1. Glycogen: listed by MEBOCOST; metabolite receptor; PMID 20810658, 21893048, 32927708, 24837458

Receptor: Stbd1
Protein name: Starch-binding domain-containing protein 1